Tmem17 (MGI:MGI:2144205)
Organism: Mus musculus
Type: Gene Ontology causal activity model

Annotated activities:
- Tmem17 acts causally upstream of or within smoothened signaling pathway [mutant phenotype: PMID 22179047]
- Tmem17 has protein binding; input B9d2 [physical interaction: PMID 22179047]
- Tmem17 has protein binding; input Kctd10 [physical interaction: PMID 22179047]
- Tmem17 has protein binding; input Tmem231 [physical interaction: PMID 22179047]
- Tmem17 has protein binding; input Tctn2 [physical interaction: PMID 22179047]
- Tmem17 has protein binding; input Mks1 [physical interaction: PMID 22179047]
- Tmem17 has protein binding; input Ahi1 [physical interaction: PMID 22179047]
- Tmem17 has protein binding; input Cc2d2a [physical interaction: PMID 22179047]
- Tmem17 has protein binding; input Tctn1 [physical interaction: PMID 22179047]
- Tmem17 has protein binding; input B9d1 [physical interaction: PMID 22179047]
Other statements:
- Tmem17 (located in membrane) [direct assay: PMID 22179047]
- Tmem17 (part of MKS complex) [direct assay: PMID 22179047]